SynGO synapse annotation of Crkl
GO-CAM causal activity model. Organism: Mus musculus.
Rationale: Crk-L is a postsynaptic protein which plays a crucial role in NMJ synapse formation concomitantly with CrkI/II, by directly interacting with Dok-7. Knockdown of both CrkI/II and Crk-L was necessary to induce a significant effect in postsynaptic AChR cluster formation, an effect that was partially rescued by overexpression of CrkL (Hallock et al., 2015). Transgenic mice lacking CrkL and CrkI/II in myotubes show neonatal lethality and study of their embryonic neuromuscular synapses reveal a lower number of synapses which resulted in a low level of innervated myofibers, decreased synaptic size and decreased number of synaptic AChRs. Moreover, motor axons grow beyond AChR cluster. Overall, CrkL has a crucial role in neuromuscular pre- and postsynaptic differentiation and its absence can be compensated by CrkI/II.. Experimental description: Mice carrying floxed alleles of Crk and Crk-L have been described previously (Park et al. 2006; Park and Curran 2008). Mice that carry a myf5cre allele, which confers Cre recombinase expression in myoblasts and myotubes, have been described previously (Tallquist et al. 2000).

Annotated activities:
1. activity of Crkl [PMID 21041412]
   part of: postsynaptic specialization assembly (occurs in neuromuscular junction) [PMID 21041412]

Gene products: Crkl